CellML model, repository ModelEngineering/ExplorerSB: Evolutionary dynamics of mutator phenotypes in cancer: implications for chemotherapy

Publication: PMID 14583456

This is the CellML description of the complex version of the model detailed in the paper. The model runs in both OpenCell and COR and the units are consistent, however it does not reproduce the correct published results as some of the parameter values are unknown.
ABSTRACT: Genetic instability is a central characteristic of cancers. However, the selective forces responsible for the emergence of genetic instability are not clear. We use mathematical models to determine the conditions under which selection favors instability, and when stable cells are advantageous. We take into account the processes of DNA damage, repair, cell cycle arrest, mutation, and death. We find that the rate of DNA damage can play a major role in this context. In particular, an increase in the rate of DNA damage can reverse the relative fitness of stable and unstable cells. In terms of cancer progression, we find the following results. If cells have intact apoptotic responses, stable cells prevail if the DNA hit rate is low. A high DNA hit rate can result in the selection of genetically unstable cells. This has implications for the induction of tumors by carcinogens. On the other hand, if cells are characterized by impaired apoptosis, we observe the opposite. Genetic instability is selected for if the DNA hit rate is low. A high DNA hit rate can select against instability and result in the persistence of stable cells. We propose that chemotherapy can be used to reverse the relative fitness of stable and unstable cells, such that unstable cells are the inferior competitors. This could result in the competitive exclusion of progressing cancer cells.
The original paper reference is cited below:
Evolutionary dynamics of mutator phenotypes in cancer: implications for chemotherapy, Natalia L. Komarova and Dominik Wodarz, 2003,Cancer Research, 63, 6635-6642. PubMed ID: 14583456

Component S_0
  values: S_0 = 0.5
  d(S_0)/dtime = R_0 * S_0 / 1 * (1 - u_s) - phi * S_0
Component S_1
  values: S_1 = 0
  d(S_1)/dtime = alpha * u * R_0 * S_0 / 1 * (1 - epsilon_s) + R_1 * S_1 / 1 * (1 - u_s) - phi * S_1
Component S_2
  values: S_2 = 0
  d(S_2)/dtime = alpha * u * R_1 * S_1 / 1 * (1 - epsilon_s) + R_2 * S_2 / 1 * (1 - u_s) - phi * S_2
Component S_3
  values: S_3 = 0
  d(S_3)/dtime = alpha * u * R_2 * S_2 / 1 * (1 - epsilon_s) + R_3 * S_3 / 1 * (1 - u_s) - phi * S_3
Component S_4
  values: S_4 = 0
  d(S_4)/dtime = alpha * u * R_3 * S_3 / 1 * (1 - epsilon_s) + R_4 * S_4 / 1 * (1 - u_s) - phi * S_4
Component S_5
  values: S_5 = 0
  d(S_5)/dtime = alpha * u * R_4 * S_4 / 1 * (1 - epsilon_s) + R_5 * S_5 / 1 * (1 - u_s) - phi * S_5
Component S_6
  values: S_6 = 0
  d(S_6)/dtime = alpha * u * R_5 * S_5 / 1 * (1 - epsilon_s) + R_6 * S_6 / 1 * (1 - u_s) - phi * S_6
Component S_7
  values: S_7 = 0
  d(S_7)/dtime = alpha * u * R_6 * S_6 / 1 * (1 - epsilon_s) + R_7 * S_7 / 1 * (1 - u_s) - phi * S_7
Component S_8
  values: S_8 = 0
  d(S_8)/dtime = alpha * u * R_7 * S_7 / 1 * (1 - epsilon_s) + R_8 * S_8 / 1 * (1 - u_s) - phi * S_8
Component M_0
  values: M_0 = 0.5
  d(M_0)/dtime = R_0 * M_0 / 1 * (1 - u_m) - phi * M_0
Component M_1
  values: M_1 = 0, M_1_2 = 0
  d(M_1)/dtime = M_0 * 1
  d(M_1_2)/dtime = alpha * u * R_0 * M_0 / 1 * (1 - epsilon_m) + R_1 * M_1 / 1 * (1 - u_m) - phi * M_1
Component M_2
  values: M_2 = 0
  d(M_2)/dtime = alpha * u * R_1 * M_1 / 1 * (1 - epsilon_m) + R_2 * M_2 / 1 * (1 - u_m) - phi * M_2
Component M_3
  values: M_3 = 0
  d(M_3)/dtime = alpha * u * R_2 * M_2 / 1 * (1 - epsilon_m) + R_3 * M_3 / 1 * (1 - u_m) - phi * M_3
Component M_4
  values: M_4 = 0
  d(M_4)/dtime = alpha * u * R_3 * M_4 / 1 * (1 - epsilon_m) + R_4 * M_4 / 1 * (1 - u_m) - phi * M_4
Component M_5
  values: M_5 = 0
  d(M_5)/dtime = alpha * u * R_4 * M_4 / 1 * (1 - epsilon_m) + R_5 * M_5 / 1 * (1 - u_m) - phi * M_5
Component M_6
  values: M_6 = 0
  d(M_6)/dtime = alpha * u * R_5 * M_5 / 1 * (1 - epsilon_m) + R_6 * M_6 / 1 * (1 - u_m) - phi * M_6
Component M_7
  values: M_7 = 0
  d(M_7)/dtime = alpha * u * R_6 * M_6 / 1 * (1 - epsilon_m) + R_7 * M_7 / 1 * (1 - u_m) - phi * M_7
Component M_8
  values: M_8 = 0
  d(M_8)/dtime = alpha * u * R_7 * M_7 / 1 * (1 - epsilon_m) + R_8 * M_8 / 1 * (1 - u_m + alpha * u / 1 * (1 - epsilon_m)) - phi * S_8
Component R
  values: r_0 = 0.5 first order rate constant, r_1 = 0.6 first order rate constant, r_2 = 0.7 first order rate constant, r_3 = 0.8 first order rate constant, r_4 = 0.9 first order rate constant, r_5 = 1 first order rate constant, r_6 = 1.1 first order rate constant, r_7 = 1.2 first order rate constant, r_8 = 1.3 first order rate constant
  R_0 = r_0
  R_1 = r_1 * (1 - a)
  R_2 = r_2 * (1 - a)
  R_3 = r_3 * (1 - a)
  R_4 = r_4 * (1 - a)
  R_5 = r_5 * (1 - a)
  R_6 = r_6 * (1 - a)
  R_7 = r_7 * (1 - a)
  R_8 = r_8 * (1 - a)
Component phi
  phi = (1 - u_s) / 1 * (R_0 * S_0 + R_1 * S_1 + R_2 * S_2 + R_3 * S_3 + R_4 * S_4) + (1 - u_m) / 1 * (R_1 * M_1 + R_2 * M_2 + R_3 * M_3 + R_4 * M_4)
Component w
  values: w = 0
  d(w)/dtime = (1 - alpha) * u / 1 * ((1 - epsilon_s) * (R_0 * S_0 + R_1 * S_1 + R_2 * S_2 + R_3 * S_3 + R_4 * S_4 + R_5 * S_5 + R_6 * S_6 + R_7 * S_7 + R_8 * S_8) + (1 - epsilon_m) * (R_0 * M_0 + R_1 * M_1 + R_2 * M_2 + R_3 * M_3 + R_4 * M_4 + R_5 * M_5 + R_6 * M_6 + R_7 * M_7 + R_8 * M_8)) - phi * w
Component total_cells
  total_cells = S_0 + S_1 + S_2 + S_3 + S_4 + S_5 + S_6 + S_7 + S_8 + M_0 + M_2 + M_3 + M_4 + M_5 + M_6 + M_7 + M_8
  stable_total = S_0 + S_1 + S_2 + S_3 + S_4 + S_5 + S_6 + S_7 + S_8
  mutant_total = M_0 + M_2 + M_3 + M_4 + M_5 + M_6 + M_7 + M_8
Component kinetic_parameters
  values: alpha = 0.6, beta = 0.2, a = 0.5, u = 0.07 first order rate constant, epsilon_m = 0.1 first order rate constant, epsilon_s = 0.99 first order rate constant
  u_s = u * (1 - beta * epsilon_s / 1)
  u_m = u * (1 - beta * epsilon_m / 1)